DDX56 (DEAD (Asp-Glu-Ala-Asp) box polypeptide 56)
Signalling relations curated in SPIKE. Organism: Homo sapiens.

- Upstream: ATM regulates (effect not stated) DDX56 by phosphorylation [Matsuoka 2007, PMID 17525332]
- Interacts with: MRPS25 (IP) [PMID 17353931]; MRPS5 (IP) [PMID 17353931]; MRPS9 (IP) [PMID 17353931]; MRPS24 (IP) [PMID 17353931]; DHX37 (IP) [PMID 17353931]; MRPS14 (IP) [PMID 17353931]; SRP14 (IP) [PMID 17353931]; RRP12 (IP) [PMID 17353931]; MRPS34 (IP) [PMID 17353931]; ZNF408 (Y2H) [PMID 17145710]; GNL2 (IP) [PMID 17353931]; MCM7 (Y2H) [PMID 17310990]; FBL (IP) [PMID 17353931]; RPS16 (IP) [PMID 17353931]; RPS11 (IP) [PMID 17353931]; RPS9 (IP) [PMID 17353931]; RPS3A (IP) [PMID 17353931]; RPL37 (IP) [PMID 17353931]; RPL31 (IP) [PMID 17353931]; RPL29 (IP) [PMID 17353931]; RPL34 (IP) [PMID 17353931]; RPL23A (IP) [PMID 17353931]; RPL18A (IP) [PMID 17353931]; RPL26 (IP) [PMID 17353931]; RPS29 (IP) [PMID 17353931]
- Interacts with: H2BC4 (IP) [PMID 17353931]; MRPL43 (IP) [PMID 17353931]; MYBBP1A (IP) [PMID 17353931]; FTSJ3 (IP) [PMID 17353931]; DHX57 (IP) [PMID 17353931]; USP33 (IP) [PMID 16169070]